Characterised fungal biosynthetic genes: enfumafungin (FunBGCs)

Organism: Hormonema carpetanum ATCC 74360

Genes, in cluster order
- efuF (AWW17215.1): major facilitator superfamily transporter EfuF